presqualene monophosphate (cpd39512) in ModelSEED biochemistry

formula C30H49O4P, charge -2; SMILES CC(C)=CCC/C(C)=C/CC/C(C)=C/[C@H]1[C@H](COP(=O)([O-])[O-])[C@@]1(C)CC/C=C(\C)CCC=C(C)C; InChIKey GPKFJNOMPPCLGX-VYCBRMPGSA-L

Synonyms: presqualene monophosphate dianion; {(1S,2S,3S)-2-[(3E)-4,8-dimethylnona-3,7-dien-1-yl]-2-methyl-3-[(1E,5E)-2,6,10-trimethylundeca-1,5,9-trien-1-yl]cyclopropyl}methyl phosphate

ChEBI 176803

Formed in:
- H2O + presqualene diphosphate => Phosphate + H+ + presqualene monophosphate (rxn56436)
Consumed in:
- H2O + presqualene monophosphate => Phosphate + presqualene alcohol (rxn56445)